MNXR168217: 23S rRNA (pseudouridine(1915)-N(3))-methyltransferase

Reaction: pseudouridine(1915) in 23S rRNA + S-adenosyl-L-methionine = N(3)-methylpseudouridine(1915) in 23S rRNA + S-adenosyl-L-homocysteine
Not balanced or not checked.
Compounds:
- pseudouridine(1915) in 23S rRNA (MNXM1089982; rheaG:10221)
- S-adenosyl-L-methionine (MNXM1363767; chebi:59789), C15H23N6O5S, charge 1, SMILES C[S+](CC[C@H]([NH3+])C(=O)[O-])C[C@H]1O[C@@H](N2C=NC3=C2N=CN=C3N)[C@H](O)[C@@H]1O
- N(3)-methylpseudouridine(1915) in 23S rRNA (MNXM1089983; rheaG:10222)
- S-adenosyl-L-homocysteine (MNXM1102167; chebi:57856), C14H20N6O5S, charge 0, SMILES NC1=NC=NC2=C1N=CN2[C@@H]1O[C@H](CSCC[C@H]([NH3+])C(=O)[O-])[C@@H](O)[C@H]1O
EC numbers: 2.1.1.177 (23S rRNA (pseudouridine(1915)-N(3))-methyltransferase)

The same reaction in each source database:
- Rhea 42752: pseudouridine(1915) in 23S rRNA + S-adenosyl-L-methionine = N(3)-methylpseudouridine(1915) in 23S rRNA + S-adenosyl-L-homocysteine + H(+)
